MYO10
Type: protein
Organism: Homo sapiens
Identifier: Q9HD67
Protein name: Unconventional myosin-X

Curated causal relations that act on it:
DCC (Netrin receptor DCC) up-regulates the activity of MYO10 by binding.
  Evidence (PMID 17237772; Mus musculus, neuron): Here, we provide evidence for the involvement of the unconventional myosin X (Myo X) in netrin-1 function. We find that Myo X interacts with the netrin receptor deleted in colorectal cancer (DCC) and neogenin, a DCC-related protein. Expression of Myo X redistributes DCC to the cell periphery or to the tips of neurites, whereas its silencing prevents DCC distribution in neurites. Moreover, expression of DCC, but not neogenin, stimulates Myo X-mediated formation and elongation of filopodia, suggesting that Myo X function may be differentially regulated by DCC and neogenin.